A human disease entry

The disease described above: Patau syndrome
KEGG disease H01562
Also called: Trisomy 13
Category: Chromosomal abnormality

Patau syndrome, also known as trisomy 13, is a chromosomal disorder characterized by the severe clinical picture of multiple congenital anomalies. It is one of the least common autosomal trisomies among live births with an estimated prevalence of 1:12000 - 1:29000 in newborns. The major clinical findings include cryptorchidism, abnormal auricles, congenital heart defects, polydactyly, microphthalmia, and micrognathia. Median survival time for patients with trisomy 13 is between 7 and 10 days and it is reported that between 86% and 91% of live-born patients with Patau syndrome do not survive beyond 1 year of life. Survival beyond the first year has been associated with mosaicism.

Classification:
  Human diseases > Other congenital disorders > Chromosomal abnormalities
  Human diseases in ICD-11 classification > 20 Developmental anomalies > Chromosomal anomalies, excluding gene mutations > LD40  Complete trisomies of the autosomes

Cross-references:
  ICD-11: LD40.1
  ICD-10: Q91
  MeSH: C536305

References:
  Peroos S et al. Longevity and Patau syndrome: what determines survival? BMJ Case Rep 2012:bcr0620114381 (2012) doi:10.1136/bcr-06-2011-4381
  Petry P et al. Clinical features and prognosis of a sample of patients with trisomy 13 (Patau syndrome) from Brazil. Am J Med Genet A 161A:1278-83 (2013) doi:10.1002/ajmg.a.35863
